Ortholog: enamidase
KEGG ortholog K15358
Symbol: ena
EC: 3.5.2.18

Reactions catalysed:
- 6-Oxo-1,4,5,6-tetrahydronicotinate + 2 H2O <=> 2-Formylglutarate + Ammonia (R07984)

Pathways:
- Nicotinate and nicotinamide metabolism (map00760)
- Microbial metabolism in diverse environments (map01120)

Functional classification:
- Enzymes > 3. Hydrolases > 3.5  Acting on carbon-nitrogen bonds, other than peptide bonds > 3.5.2  In cyclic amides > 3.5.2.18  enamidase

Cross-references:
- GO: 0043792

References:
- Alhapel A et al. Molecular and functional analysis of nicotinate catabolism in Eubacterium barkeri. Proc Natl Acad Sci U S A 103:12341-6 (2006) PMID:16894175
